A KEGG ortholog group

Functional classification
* KEGG Orthology (KO) > Not Included in Pathway or Brite > Unclassified: signaling and cellular processes > Cell growth

The ortholog described above: spore germination protein PA
KEGG ortholog K06299
Symbol: gerPA

Genes in model organisms
* Bacillus subtilis subsp. subtilis 168: gerPA, yueG

References
* Carr KA et al. Role of the gerP operon in germination and outgrowth of Bacillus anthracis spores. PLoS One 5:e9128 (2010) PMID:20161744
